Synovial tissue‐derived extracellular vesicles induce chondrocyte inflammation and degradation via NF‐KB signalling pathway: An in vitro study
Synovial tissue‐derived extracellular vesicles induce chondrocyte inflammation and degradation via NF‐κB signalling pathway: An in vitro study. Pu Chen, et al. J Cell Mol Med. 2022 Apr;26(7):2038-2048. PMC8980928, F6

Schematic presentation of ST‐EVs mediated cartilage inflammation and degeneration under KOA state

Candidate Homo sapiens genes, from OCR of the figure and alias matching: IL6, MMP13, ADAMTS5
